Organism: Francisella tularensis subsp. tularensis (strain WY96-3418)

Sub-pathway: N-acetyl-alpha-D-glucosamine 1-phosphate from alpha-D-glucosamine 6-phosphate (route II)
Step 2 of 2: Bifunctional protein GlmU, gene glmU (FTW_1687), UniProt A4IZM7, EC 2.7.7.23, 2.3.1.157
  alpha-D-glucosamine 1-phosphate + acetyl-CoA = N-acetyl-alpha-D-glucosamine 1-phosphate + CoA + H(+) [RHEA:13725]
  N-acetyl-alpha-D-glucosamine 1-phosphate + UTP + H(+) = UDP-N-acetyl-alpha-D-glucosamine + diphosphate [RHEA:13509]
  Cofactors: Mg(2+)
  Location: Cytoplasm
  Evidence for the pathway: by sequence model

Sub-pathway: UDP-N-acetyl-alpha-D-glucosamine from N-acetyl-alpha-D-glucosamine 1-phosphate
Step 1 of 1: Bifunctional protein GlmU, gene glmU (FTW_1687), UniProt A4IZM7, EC 2.7.7.23, 2.3.1.157
  alpha-D-glucosamine 1-phosphate + acetyl-CoA = N-acetyl-alpha-D-glucosamine 1-phosphate + CoA + H(+) [RHEA:13725]
  N-acetyl-alpha-D-glucosamine 1-phosphate + UTP + H(+) = UDP-N-acetyl-alpha-D-glucosamine + diphosphate [RHEA:13509]
  Cofactors: Mg(2+)
  Location: Cytoplasm
  Function: Catalyzes the last two sequential reactions in the de novo biosynthetic pathway for UDP-N-acetylglucosamine (UDP-GlcNAc). The C-terminal domain catalyzes the transfer of acetyl group from acetyl coenzyme A to glucosamine-1-phosphate (GlcN-1-P) to produce N-acetylglucosamine-1-phosphate (GlcNAc-1-P), which is converted into UDP-GlcNAc by the transfer of uridine 5-monophosphate (from uridine 5-triphosphate), a reaction catalyzed by the N-terminal domain.
  Evidence for the pathway: by sequence model

Pathway: UDP-N-acetyl-alpha-D-glucosamine biosynthesis (nucleotide-sugar biosynthesis) in Francisella tularensis subsp. tularensis (strain WY96-3418).
